MNXR155314: reaction in the MetaNetX namespace

Reaction: NADH (MNXM10) + precorrin-6A (MNXM1368320) + 2 H(+) (MNXM1) = precorrin-6B (MNXM729283) + NAD(+) (MNXM8)
Mass and charge balanced.
Compounds:
- NADH (MNXM10; chebi:57945), C21H27N7O14P2, charge -2, SMILES NC(=O)C1=CN([C@@H]2O[C@H](COP(=O)([O-])OP(=O)([O-])OC[C@H]3O[C@@H](N4C=NC5=C4N=CN=C5N)[C@H](O)[C@@H]3O)[C@@H](O)[C@H]2O)C=CC1
- precorrin-6A (MNXM1368320; chebi:77872), C44H47N4O16, charge -7, SMILES C[C@]1(CCC(=O)[O-])C2=NC(=C1CC(=O)[O-])[C@]1(C)N/C(=C\C3=[NH+]C(=C(CCC(=O)[O-])[C@]3(C)CC(=O)[O-])C[C@]3(C)N=C(C2)C(CCC(=O)[O-])=C3CC(=O)[O-])[C@@H](CCC(=O)[O-])[C@]1(C)CC(=O)[O-]
- H(+) (MNXM1; mnx:PROTON), H, charge 1, SMILES [H+]
- precorrin-6B (MNXM729283; chebi:58532), C44H50N4O16, charge -6, SMILES C[C@@]1(CC(=O)[O-])C2=NC(=C1CCC(=O)[O-])C[C@]1(C)[NH2+]/C(=C\C3=N[C@H]([C@H](CC(=O)[O-])[C@@]3(C)CCC(=O)[O-])[C@]3(C)[NH2+]/C(=C\2)[C@@H](CCC(=O)[O-])[C@]3(C)CC(=O)[O-])C(CCC(=O)[O-])=C1CC(=O)[O-]
- NAD(+) (MNXM8; chebi:57540), C21H26N7O14P2, charge -1, SMILES NC(=O)C1=CC=C[N+]([C@@H]2O[C@H](COP(=O)([O-])OP(=O)([O-])OC[C@H]3O[C@@H](N4C=NC5=C4N=CN=C5N)[C@H](O)[C@@H]3O)[C@@H](O)[C@H]2O)=C1

The same reaction in each source database:
- BiGG CNOR: Nicotinamide adenine dinucleotide + Cobalt-dihydro-precorrin 6 = H+ + Nicotinamide adenine dinucleotide - reduced + Cobalt-precorrin 6
